MNXR130422: 4-hydroxyphenylpyruvate dioxygenase

Reaction: CO2 + 3,4-dihydroxyphenylacetate = 3-(3,4-dihydroxyphenyl)pyruvate + O2
Not balanced or not checked.
EC numbers: 1.13.11.27 (4-hydroxyphenylpyruvate dioxygenase)

The same reaction in each source database:
- SABIO-RK 11335: O2 + 3-(3,4-Dihydroxyphenyl)pyruvate = CO2 + 3,4-Dihydroxyphenylacetate
